Organism: Bacteria and Archaea
Source: COG database 2024

Orthologous groups:
- GspD/PilQ: Type II/type III secretion systems/type IV pilus secretin GspD/PulD/PilQ/YscC/InvG/EscC/HrcC/GspD/SctC family (COG1450; category cell motility, intracellular trafficking, secretion, and vesicular transport; PMID 21565514, 37419909; PDB 6VE4)
- GspF/PilC: Type II secretion system/type IV pilus membrane platform protein GspF/PulF/PilC (COG1459; category cell motility, intracellular trafficking, secretion, and vesicular transport; PMID 11266368, 17616599, 38063437)
- GspO/PilD: Type II secretion system/type IV prepilin peptidase GspO/PulO/PilD (COG1989; category cell motility, intracellular trafficking, secretion, and vesicular transport; PMID 9668097)
- GspO/PilD: Type II secretion system/type IV prepilin peptidase GspO/PulO/PilD (COG2165; category cell motility, intracellular trafficking, secretion, and vesicular transport; PMID 9668097; PDB 1AY2)
- GspE/PilB: Type II secretion system/type IV pilus assembly ATPase GspE/PulE/PilB (COG2804; category cell motility, intracellular trafficking, secretion, and vesicular transport; PDB 1P9W)
- PilT/PilU: Type IV pilus retraction ATPase PilT/PilU (COG2805; category cell motility, intracellular trafficking, secretion, and vesicular transport; PMID 15629932, 17355871; PDB 3JVV)
- GspC/PilP: Type II secretion system/type IV pili GspC/PulC/PilP protein, contains PDZ domain (COG3031; category cell motility, intracellular trafficking, secretion, and vesicular transport; PMID 19857645, 21931548; PDB 3OSS)
- PilF: Type IV pilus assembly pilotin PilF, contains TPR repeats (COG3063; category cell motility, extracellular structures; PMID 16403447, 18776008, 23547883; PDB 2HO1)
- GspM/PilN: Type II secretion system/type IV pilus alignment protein GspM/PulM/PilN (COG3166; category cell motility, intracellular trafficking, secretion, and vesicular transport; PMID 19857645, 27474743; PDB 5EOU)
- PilO: Type II secretion system/type IV pilus alignment protein PilO (COG3167; category cell motility, intracellular trafficking, secretion, and vesicular transport; PMID 19857645, 27474743; PDB 2RJZ)
- FimV: Type IV pilus assembly protein FimV (COG3170; category cell motility, intracellular trafficking, secretion, and vesicular transport; PMID 10846211, 27297880; PDB 4MBQ)
- PilY1: Type IV pilus tip-associated adhesin PilY1 (COG3419; category cell motility, extracellular structures; PMID 25389296, 39477930; PDB 3HX6)
- PilX: Type IV pilus assembly protein PilX (COG4726; category cell motility, extracellular structures; PMID 20338182, 25389296)
- PulJ/XcpW: Type II secretion system protein PulJ/XcpW (COG4795; category intracellular trafficking, secretion, and vesicular transport; PMID 30346996; PDB 5BW0)
- HofQ: Type II secretion system/DNA uptake membrane channel ComE/HofQ (COG4796; category intracellular trafficking, secretion, and vesicular transport; PDB 4AV2)
- PilW: Type IV pilus minor pilin/pseudopilin PilW (COG4966; category cell motility, extracellular structures; PMID 20338182, 25389296)
- PilV: Type IV pilus minor pilin/pseudopilin PilV (COG4967; category cell motility, extracellular structures; PMID 20338182, 25389296)
- PilE: Type IV pilus minor pilin/pseudopilin PilE (COG4968; category cell motility, extracellular structures; PMID 20338182, 26359492; PDB 4NOA)
- PilA: Type IV pilus major pilin PilA (COG4969; category cell motility, extracellular structures; PMID 20738375, 23457250; PDB 1PAO)
- FimT: Type IV pilus assembly protein FimT or FimU (COG4970; category cell motility, extracellular structures; PMID 8682785, 20338182, 35246533; PDB 4IPV)
- GspL/PilM: Type II secretion system/type IV pilus alignment protein GspL/PulL/PilM (COG4972; category cell motility, intracellular trafficking, secretion, and vesicular transport; PMID 19857645; PDB 2YCH)
- GspN: Type II secretion system protein GspN/PulN (COG6001; category intracellular trafficking, secretion, and vesicular transport; PMID 1738317, 19299134)
- GspS: Type II secretion system pilotin GspS/PulS/OutS/YacC (COG6002; category intracellular trafficking, secretion, and vesicular transport; PMID 22346756, 22585966; PDB 4A56)
- EpsS: Type II secretion system pilotin AspS/EpsS (COG6003; category intracellular trafficking, secretion, and vesicular transport; PMID 23326233,  31083688; PDB 4FTF)
- PilJ: PilJ domain of type IV pilus chemoreceptor PilJ (COG6004; category intracellular trafficking, secretion, and vesicular transport; PMID 11133973, 37382531; PDB 7ZJR)
- PilY2: Type IV pilus minor pilin PilY2 (COG6005; category intracellular trafficking, secretion, and vesicular transport; PMID 8899718; PDB 3TDQ)
- PilX2: Type IV pilus minor pilin PilX2 (COG6006; category intracellular trafficking, secretion, and vesicular transport; PMID 17893339; PDB 2OPD)

Pathway or functional system: Type II secretion/Type IV pili
